Organism: Brucella anthropi (strain ATCC 49188 / DSM 6882 / CCUG 24695 / JCM 21032 / LMG 3331 / NBRC 15819 / NCTC 12168 / Alc 37) (Ochrobactrum anthropi)

Sub-pathway: N-acetyl-alpha-D-glucosamine 1-phosphate from alpha-D-glucosamine 6-phosphate (route II)
Step 2 of 2: Bifunctional protein GlmU, gene glmU (Oant_3644), UniProt A6X546, EC 2.7.7.23, 2.3.1.157
  alpha-D-glucosamine 1-phosphate + acetyl-CoA = N-acetyl-alpha-D-glucosamine 1-phosphate + CoA + H(+) [RHEA:13725]
  N-acetyl-alpha-D-glucosamine 1-phosphate + UTP + H(+) = UDP-N-acetyl-alpha-D-glucosamine + diphosphate [RHEA:13509]
  Cofactors: Mg(2+)
  Location: Cytoplasm
  Evidence for the pathway: by sequence model

Sub-pathway: UDP-N-acetyl-alpha-D-glucosamine from N-acetyl-alpha-D-glucosamine 1-phosphate
Step 1 of 1: Bifunctional protein GlmU, gene glmU (Oant_3644), UniProt A6X546, EC 2.7.7.23, 2.3.1.157
  alpha-D-glucosamine 1-phosphate + acetyl-CoA = N-acetyl-alpha-D-glucosamine 1-phosphate + CoA + H(+) [RHEA:13725]
  N-acetyl-alpha-D-glucosamine 1-phosphate + UTP + H(+) = UDP-N-acetyl-alpha-D-glucosamine + diphosphate [RHEA:13509]
  Cofactors: Mg(2+)
  Location: Cytoplasm
  Evidence for the pathway: by sequence model

Pathway: UDP-N-acetyl-alpha-D-glucosamine biosynthesis (nucleotide-sugar biosynthesis) in Brucella anthropi (strain ATCC 49188 / DSM 6882 / CCUG 24695 / JCM 21032 / LMG 3331 / NBRC 15819 / NCTC 12168 / Alc 37) (Ochrobactrum anthropi).
